ZNF74: pathway-derived functional interactions
Reactome functional interaction network. Organism: Homo sapiens.

ZNF74 acts on [catalysis, shared input] SUMO2, UBE2I.
ZNF74 is acted on by [expression control] EP300, ETS1, MAX, NRF1, SIX5.